3'-CMP
KEGG compound C05822
Also called: Cytidine 3'-phosphate

Properties:
Formula: C9H14N3O8P
Exact mass: 323.0519
Mol weight: 323.20

Reactions:
3'-CMP + H2O <=> Cytidine + Orthophosphate (R02370, EC 3.1.3.6)
2',3'-Cyclic CMP + H2O <=> 3'-CMP (R03929, EC 3.1.4.16)

Pathways:
Pyrimidine metabolism (map00240)
Metabolic pathways (map01100)

Cross-references:
CAS: 84-52-6
PubChem: 8117
ChEBI: 53013
PDB-CCD: C3P[PDBj]
J-GLOBAL: J60.869F
